Sord (MGI:MGI:98266)
GO-CAM causal activity model. Organism: Mus musculus.

Annotated activities:
- Sord has L-iditol 2-dehydrogenase (NAD+) activity [direct assay: PMID 6626150]
- Sord acts causally upstream of or within D-sorbitol metabolic process [direct assay: PMID 6626150]
Other statements:
- L-iditol 2-dehydrogenase (NAD+) activity